Compound: Betulin
KEGG compound C08618

Properties:
Formula: C30H50O2
Exact mass: 442.3811
Mol weight: 442.72

Classification:
Lipids > PR  Prenol lipids > PR01 Isoprenoids > PR0106 C30 isoprenoids (triterpenes) > PR010614 Lupane triterpenoids
Phytochemical compounds > Terpenoids > Triterpenoids (C30) > Lupanes

Cross-references:
CAS: 473-98-3
PubChem: 10811
ChEBI: 3086
LIPIDMAPS: LMPR0106140005
KNApSAcK: C00003740
NIKKAJI: J5.959E
